Pathway figure: Targeting Macroautophagy as a Therapeutic Opportunity to Treat Parkinson’s Disease
Paper: Targeting Macroautophagy as a Therapeutic Opportunity to Treat Parkinson’s Disease. Irene Sanchez-Mirasierra, et al. Front Cell Dev Biol. 2022;10:921314. PMC9298504, F1
Candidate Homo sapiens genes, from OCR of the figure and alias matching: TSC2, TSC1, RHEB, GIPR, GLP2R, ATP13A2, GLP1R, RPTOR, SYNJ1, MTOR, MLST8, AKT1S1, SNCA, DEPTOR, LRRK2, ATG101, ATG13, NLRP3, ULK1, ULK2, ATG12, ATG10, VPS35, ATG7, ATG5, BCL2, ATG3, ATG16L1, UVRAG, PINK1, AMBRA1, DNAJC6

Caption: Therapeutic targeting of autophagy with potential application in Parkinson’s Disease. (A) Schematic representation of autophagosomal formation with autophagic core proteins involved in the different steps such as initiation, nucleation and expansion. We highlight in yellow the mTOR complex 1, in blue the ULK1 complex and in soft red the PI3K Class III complex. (B) Schematic representation of the autophagy pathway shows the forming phagophore that matures to the autophagosome and then fuses with the lysosome for degradation. Proteins encoded by “Parkinson’s disease genes,” labelled with red boxes, function in the autophagy pathway and related processes at different steps. The therapeutic targets or drugable nodes within the autophagy pathway that are targeted by compounds discussed in this minireview are marked in blue.
